microRNA: hsa-miR-4310
Species: Mus musculus
Database: miRTarBase
Content: experimentally tested microRNA to target interactions; genes are those of the organism named

Weak evidence from HITS-CLIP聽, PMID 24038734 (1):
Dmpk
